Mechanisms of TNFAlpha-induced lymphangiogenesis and metastasis
Collaborative effects between the TNFα-TNFR1-macrophage axis and the VEGF-C-VEGFR3 signaling in lymphangiogenesis and metastasis. Renhai Cao, et al. Oncoimmunology. 2015 Mar;4(3):e989777. PMC4404838, F1

Mechanisms of TNFα-induced lymphangiogenesis and metastasis. Tumor cell-derived tumor necrosis factor α (TNFα) directly acts on lymphatic endothelial cells (LECs) to induce their proliferation and migration through interaction with TNF receptor 1 (TNFR1) receptor. In the tumor microenvironment, TNFα also recruits and activates macrophages that produce a high level of vascular endothelial growth factor C (VEGF-C). Through activation of VEGFR3, VEGF-C induces LEC tip cell formation, which is an essential process guiding lymphatic development. Additionally, the VEGF-C-VEGFR3 signaling pathway significantly contributes to LEC proliferation and migration. In primary tumors, the intimate interaction between TNFα-TNFR1 and VEGF-C-VEGFR3 signaling pathways in macrophages and LECs leads to ingrowth of tumor lymphatics and lymph node metastasis.

Automatic matches of the figure's words to Homo sapiens gene names (unchecked): VEGFC, TNFRSF1A, FLT4, TNF, CCL16
